N(7)-methylguanine-tRNA biosynthesis in Alkaliphilus metalliredigens (strain QYMF)

Class: tRNA modification

Member: tRNA (guanine-N(7)-)-methyltransferase, gene trmB (Amet_1206), UniProt A6TMJ6, EC 2.1.1.33
  guanosine(46) in tRNA + S-adenosyl-L-methionine = N(7)-methylguanosine(46) in tRNA + S-adenosyl-L-homocysteine [RHEA:42708]
  Evidence for the pathway: by sequence model
